Glycolysis IV in an organism that the file does not name
Subsystem of OptFlux repository model iJK849, a genome-scale metabolic model of an organism that the file does not name. It holds 2 reactions.

- f6p + Diphosphate <=> Phosphate + f16p in the compartment p. PFP_P, no gene assigned.
- f6p + Diphosphate <=> Phosphate + f16p in the cytosol. pyrophosphate dependent phosphofrucktinase, no gene assigned.